Secondary metabolite biosynthesis in Epicoccum sorghinum (Endophyte fungus) (Phoma sorghina)

Class: Secondary metabolite biosynthesis

Member: Reducing polyketide synthase bty30, UniProt P0DYK0, EC 1.-.-.-, 2.3.1.-
  Cofactors: pantetheine 4'-phosphate
  Function: Reducing polyketide synthase; part of the gene cluster that mediates the biosynthesis of ethylfusaric acids A and B, two picolinic acid derivatives that exhibit antibacterial activity against a panel of Staphylococcus aureus strains, but show no significant cytotoxic activity against a range of human tumor cell lines (PubMed:41481803). Bty30 might be the enzyme responsible for the first reaction within the pathway which is the biosynthesis of n-hexanal from 3 malonyl-CoA units (Probable). The biosynthesis of ethylfusaric acids is performed by the bty cluster in 3 main steps (Probable). The first step is the biosynthesis if fusaric acid and dehydrofusaric acid via the intermediate compound n-hexanal, formed through the catalysis of the HR-PKS enzyme bty30, followed by hydrolysis and reduction. Concurrently, L-aspartic acid is activated by amino acid kinases and then catalyzed by acetyltransferase to form the pyridine ring (Probable). The second step is the biosynthetic pathway of (-)-gabosine C that follows the pentose phosphate pathway. Sedoheptulose-7-phosphate undergoes oxidation-reduction and isomerization to form a cyclohexenone structure (Probable). Finally, fusaric acid and dehydrofusaric acid undergo selective esterification with (-)-gabosine C to yield ethylfusaric acids A and B, respectively (Probable).
  Evidence for the pathway: curator inference (PMID:41481803)
Member: Cytochrome P450 monooxygenase bty34, UniProt P0DYK1, EC 1.14.-.-
  Cofactors: heme
  Location: Membrane; Single-pass membrane protein
  Function: Cytochrome P450 monooxygenase; part of the gene cluster that mediates the biosynthesis of ethylfusaric acids A and B, two picolinic acid derivatives that exhibit antibacterial activity against a panel of Staphylococcus aureus strains, but show no significant cytotoxic activity against a range of human tumor cell lines (PubMed:41481803). Within the pathway, bty34 might be involved in the formation of polyhydroxy cyclohexenone in ethylfusaric acids A and B (Probable). The biosynthesis of ethylfusaric acids is performed by the bty cluster in 3 main steps (Probable). The first step is the biosynthesis if fusaric acid and dehydrofusaric acid via the intermediate compound n-hexanal, formed through the catalysis of the HR-PKS enzyme bty30, followed by hydrolysis and reduction. Concurrently, L-aspartic acid is activated by amino acid kinases and then catalyzed by acetyltransferase to form the pyridine ring (Probable). The second step is the biosynthetic pathway of (-)-gabosine C that follows the pentose phosphate pathway. Sedoheptulose-7-phosphate undergoes oxidation-reduction and isomerization to form a cyclohexenone structure (Probable). Finally, fusaric acid and dehydrofusaric acid undergo selective esterification with (-)-gabosine C to yield ethylfusaric acids A and B, respectively (Probable).
  Evidence for the pathway: curator inference (PMID:41481803)
Member: Oxidoreductase bty37, UniProt P0DYK2, EC 1.-.-.-
  Function: Oxidoreductase; part of the gene cluster that mediates the biosynthesis of ethylfusaric acids A and B, two picolinic acid derivatives that exhibit antibacterial activity against a panel of Staphylococcus aureus strains, but show no significant cytotoxic activity against a range of human tumor cell lines (PubMed:41481803). Within the pathway, bty37 is probably responsible for the biosynthesis of (-)-gabosine C from the intermediate 2-epi-5-epi-valiolone (Probable). The biosynthesis of ethylfusaric acids is performed by the bty cluster in 3 main steps (Probable). The first step is the biosynthesis if fusaric acid and dehydrofusaric acid via the intermediate compound n-hexanal, formed through the catalysis of the HR-PKS enzyme bty30, followed by hydrolysis and reduction. Concurrently, L-aspartic acid is activated by amino acid kinases and then catalyzed by acetyltransferase to form the pyridine ring (Probable). The second step is the biosynthetic pathway of (-)-gabosine C that follows the pentose phosphate pathway. Sedoheptulose-7-phosphate undergoes oxidation-reduction and isomerization to form a cyclohexenone structure (Probable). Finally, fusaric acid and dehydrofusaric acid undergo selective esterification with (-)-gabosine C to yield ethylfusaric acids A and B, respectively (Probable).
  Evidence for the pathway: curator inference (PMID:41481803)
